MNXR106272: Mitochondrial Carrier (MC)

Reaction: PMF [side 1] + cis-aconitate [side 1] + oxalate [side 2] = PMF [side 2] + cis-aconitate [side 2] + oxalate [side 1]
Mass and charge balanced. Transport between compartments.
EC numbers: 2.A.29.7.2

The same reaction in each source database:
- BiGG r2392 (Mitochondrial Carrier (MC)): Oxalate [cytosol] + H+ [mitochondrion] + Cis-aconitate(3-); (1Z)-prop-1-ene-1,2,3-tricarboxylat [mitochondrion] = H+ [cytosol] + Oxalate [mitochondrion] + Cis-aconitate(3-); (1Z)-prop-1-ene-1,2,3-tricarboxylat [cytosol]
- VMH r2392: h [cytosol] + cis-aconitate(3-) [cytosol] + oxalate(2-) [mitochondrion] => h [mitochondrion] + oxalate(2-) [cytosol] + cis-aconitate(3-) [mitochondrion]
